iECD_1391: Glycolysis/Gluconeogenesis
Organism: Escherichia coli BL21(DE3)
22 reactions and 33 genes.

1. Enolase, EC 4.2.1.11
   D-Glycerate 2-phosphate <=> H2O + Phosphoenolpyruvate  (cytosol)
   Genes: eno

2. Pyruvate kinase, EC 2.7.1.40
   ADP + H+ + Phosphoenolpyruvate => ATP + Pyruvate  (cytosol)
   Genes: pykA or pykF

3. Pyruvate dehydrogenase, EC 1.8.1.4, 1.2.1.51, 1.2.4.1, 2.3.1.12
   CoA + NAD+ + Pyruvate => Acetyl-CoA + CO2 + NADH  (cytosol)
   Genes: aceE and aceF and lpdA

4. Phosphoenolpyruvate synthase, EC 2.7.9.2
   ATP + H2O + Pyruvate => AMP + 2 H+ + Phosphoenolpyruvate + Phosphate  (cytosol)
   Genes: ppsA

5. Glucose-1-phosphatase, EC 3.1.3.10
   D-Glucose 1-phosphate + H2O => D-Glucose + Phosphate  (periplasm)
   Genes: agp

6. Phosphoglycerate mutase, EC 5.4.2.1, 5.4.2.11, 5.4.2.12
   D-Glycerate 2-phosphate <=> 3-Phospho-D-glycerate  (cytosol)
   Genes: yibO or gpmB or gpmA

7. Phosphoglycerate kinase, EC 2.7.2.3
   3-Phospho-D-glycerate + ATP <=> 3-Phospho-D-glyceroyl phosphate + ADP  (cytosol)
   Genes: pgk

8. Glyceraldehyde-3-phosphate dehydrogenase, EC 1.2.1.12, 1.2.1.59
   Glyceraldehyde 3-phosphate + NAD+ + Phosphate <=> 3-Phospho-D-glyceroyl phosphate + H+ + NADH  (cytosol)
   Genes: gapA

9. Fructose 6-phosphate aldolase, EC 4.1.2
   D-Fructose 6-phosphate <=> Dihydroxyacetone + Glyceraldehyde 3-phosphate  (cytosol)
   Genes: fsa or talC

10. Fructose-bisphosphate aldolase, EC 4.1.2.13
   D-Fructose 1,6-bisphosphate <=> Dihydroxyacetone phosphate + Glyceraldehyde 3-phosphate  (cytosol)
   Genes: fbaB or ydjI or fbaA

11. Triose-phosphate isomerase, EC 5.3.1.1
   Dihydroxyacetone phosphate <=> Glyceraldehyde 3-phosphate  (cytosol)
   Genes: tpiA

12. Fructose-bisphosphatase, EC 3.1.3.11
   D-Fructose 1,6-bisphosphate + H2O => D-Fructose 6-phosphate + Phosphate  (cytosol)
   Genes: glpX or fbp or yggF

13. Phosphofructokinase, EC 2.7.1.11
   ATP + D-Fructose 6-phosphate => ADP + D-Fructose 1,6-bisphosphate + H+  (cytosol)
   Genes: pfkA or pfkB

14. Glucose-6-phosphate isomerase, EC 5.3.1.9
   D-Glucose 6-phosphate <=> D-Fructose 6-phosphate  (cytosol)
   Genes: pgi

15. Glucose-6-phosphate phosphatase, EC 3.1.3.9, 3.1.3.58
   D-Glucose 6-phosphate + H2O => D-Glucose + Phosphate  (cytosol)
   Genes: ybiV

16. Hexokinase (D-glucose:ATP), EC 2.7.1.1, 2.7.1.2
   ATP + D-Glucose => ADP + D-Glucose 6-phosphate + H+  (cytosol)
   Genes: glk

17. 1,4-alpha-glucan branching enzyme (glycogen -> bglycogen), EC 2.4.1.18
   Glycogen => Branching glycogen  (cytosol)
   Genes: glgB

18. Glycogen phosphorylase, EC 2.4.1.1
   Branching glycogen + Phosphate => D-Glucose 1-phosphate  (cytosol)
   Genes: malP or glgP

19. Glucose-1-phosphate adenylyltransferase, EC 2.7.7.27
   ATP + D-Glucose 1-phosphate + H+ => ADPglucose + Diphosphate  (cytosol)
   Genes: glgC

20. Glycogen synthase (ADPGlc), EC 2.4.1.21
   ADPglucose => ADP + Glycogen + H+  (cytosol)
   Genes: glgA

21. Glycogen phosphorylase
   Glycogen + Phosphate => D-Glucose 1-phosphate  (cytosol)
   Genes: glgP or malP

22. Glycogen debranching enzyme (bglycogen -> glycogen), EC 2.4.1.18
   Branching glycogen => Glycogen  (cytosol)
   Genes: glgX